# Copalliferol B
KEGG compound C10252

[Properties]
* Formula: C42H32O9
* Exact mass: 680.2046
* Mol weight: 680.70

[Classification]
* Phytochemical compounds > Shikimate / acetate-malonate pathway derived compounds > Stilbenoids > Stilbenoid dimers, stilbenoid oligomers and bis(bibenzyl)s

[Cross-references]
* CAS: 104380-52-1
* PubChem: 12438
* KNApSAcK: C00002876
* NIKKAJI: J2.451.197I
